Receptor: Itgb7
Organism: Mus musculus
Protein name: Integrin beta-7

Ligands in cell-cell communication lists:
- Adam2 (Disintegrin and metalloproteinase domain-containing protein 2): listed by Cain 2020, CellTalkDB, ConnectomeDB2025, LIANA mouse consensus, OmniPath ligrecextra, Skelly 2018; inferred from the human pair; PMID 21060781
- Fn1 (Fibronectin): listed by Cain 2020, CellTalkDB, ConnectomeDB2025, NicheNet v1, OmniPath ligrecextra, Skelly 2018; inferred from the human pair; stimulation; PMID 15225631, 1372909
- Cdh1 (Cadherin-1): listed by Cain 2020, CellTalkDB, ConnectomeDB2025, NicheNet v1, Skelly 2018; inferred from the human pair; PMID 7969453, 9425167
- Madcam1 (Mucosal addressin cell adhesion molecule 1): listed by Cain 2020, CellTalkDB, ConnectomeDB2025, NicheNet v1, Skelly 2018; inferred from the human pair; PMID 9233649, 29789438
- Vcam1 (Vascular cell adhesion protein 1): listed by Cain 2020, CellTalkDB, ConnectomeDB2025, NicheNet v1, Skelly 2018; PMID 9541595, 29789438, 20201059, 12682249, 7687523
- Adam7 (Disintegrin and metalloproteinase domain-containing protein 7): listed by ConnectomeDB2025, LIANA mouse consensus; inferred from the human pair; PMID 15504110
- A0A0R4IZW5: listed by OmniPath ligrecextra; stimulation; PMID 7969453, 9425167, 10837471
- Itga4 (Integrin alpha-4): listed by NicheNet v1; predicted
- Q3UPN1: listed by OmniPath ligrecextra; PMID 12682249